FAHD1 (fumarylacetoacetate hydrolase domain containing 1)
Signalling relations curated in SPIKE. Organism: Homo sapiens.

- Interacts with: EXOSC4 (Y2H) [PMID 15231747]